EXOC7
Organism: Homo sapiens

Complexes listed under this subunit:
Exocyst EXOC5-EXOC6-EXOC7 subcomplex: EXOC5, EXOC6, EXOC7 [CORUM; PMID 25964651]
Exocyst complex: EXOC5, EXOC3, EXOC8, EXOC6, EXOC4, EXOC2, INCENP, EXOC7, EXOC6B [Compleat; PMID 8978675]
Exocyst_EXOC6B variant: EXOC5, EXOC3, EXOC8, EXOC4, EXOC2, EXOC1, EXOC7, EXOC6B [ComplexPortal, SIGNOR; PMID 14755292, 22420621, 26240175]
Exocyst_EXOC6 variant: EXOC5, EXOC3, EXOC8, EXOC6, EXOC4, EXOC2, EXOC1, EXOC7 [CORUM, Compleat, ComplexPortal, SIGNOR; PMID 11493706, 25964651, 22420621, 26240175, 14755292]